Cox7a2 (MGI:MGI:1316715)
Organism: Mus musculus
Type: Gene Ontology causal activity model

Annotated activities:
- Cox7a2 has no recorded molecular function [no data found: GO_REF:0000015]
Other statements:
- Cox7a2 (located in mitochondrial inner membrane) [high throughput direct assay: PMID 12865426]
- Cox7a2 (located in mitochondrion (part of brain)) [high throughput direct assay: PMID 14651853]
- Cox7a2 (located in mitochondrion (part of heart)) [high throughput direct assay: PMID 14651853]
- Cox7a2 (located in mitochondrion (part of liver)) [high throughput direct assay: PMID 14651853]
- Cox7a2 (located in mitochondrion (part of metanephros)) [high throughput direct assay: PMID 14651853]
- Cox7a2 (located in mitochondrion) [high throughput direct assay: PMID 18614015]